Schematic drawing of the Hippo pathway in human EC
microRNA 31 functions as an endometrial cancer oncogene by suppressing Hippo tumor suppressor pathway. Takashi Mitamura, et al. Mol Cancer. 2014;13:97-97. PMC4067122, F6

Candidate Homo sapiens genes, from OCR of the figure and alias matching: MIR31, LATS2, YAP1, CCND1
